Novobiocin biosynthesis in Arabidopsis thaliana
Subsystem of OptFlux repository model AraGEM, a genome-scale metabolic model of Arabidopsis thaliana. It holds 1 reaction.

reaction | equation | compartment | EC | gene rule | PMID
R00734_c: aspartate aminotransferase, cytoplasmic isozyme 2 / transaminase A (ASP4) | L-Tyrosine + 2-Oxoglutarate_c ⇌ 3-(4-Hydroxyphenyl)pyruvate + L-Glutamate_c | cytosol | 2.6.1.57 | - | -